Protein sumoylation in Macaca fascicularis (Crab-eating macaque) (Cynomolgus monkey)

Class: Protein modification

Member: Mitochondrial ubiquitin ligase activator of NFKB 1, gene MUL1, UniProt Q4R7G8, EC 2.3.2.27
  S-ubiquitinyl-[E2 ubiquitin-conjugating enzyme]-L-cysteine + [acceptor protein]-L-lysine = [E2 ubiquitin-conjugating enzyme]-L-cysteine + N(6)-ubiquitinyl-[acceptor protein]-L-lysine.
  Location: Mitochondrion outer membrane; Multi-pass membrane protein. Peroxisome
  Function: E3 ubiquitin-protein ligase activity, which accepts ubiquitin from an E2 ubiquitin-conjugating enzyme in the form of a thioester and then directly transfer the ubiquitin to targeted substrates. Can ubiquitinate AKT1 preferentially at 'Lys-284' involving 'Lys-48'-linked polyubiquitination and seems to be involved in regulation of Akt signaling by targeting phosphorylated Akt to proteasomal degradation. Mediates polyubiquitination of cytoplasmic p53/TP53 at 'Lys-24' which targets TP53 for proteasomal degradation, thus reducing TP53 levels in the cytoplasm and mitochondrion. Also involved in antiviral immunity by mediating 'Lys-63'-linked ubiquitination of STING1, promoting production of type I interferon (IFN-alpha and IFN-beta), whitout activating STING1-dependent NF-kappa-B signaling. Proposed to preferentially act as a SUMO E3 ligase at physiological concentrations. Involved in the modulation of innate immune defense against viruses by inhibiting RIGI-dependent antiviral response. Can mediate RIGI sumoylation and disrupt its polyubiquitination. Plays a role in the control of mitochondrial morphology by promoting mitochondrial fragmentation, and influences mitochondrial localization. Likely to promote mitochondrial fission through negatively regulating the mitochondrial fusion proteins MFN1 and MFN2, acting in a pathway that is parallel to the PRKN/PINK1 regulatory pathway. May also be involved in the sumoylation of the membrane fission protein DNM1L. Inhibits cell growth. When overexpressed, activates JNK through MAP3K7/TAK1 and induces caspase-dependent apoptosis.
  Evidence for the pathway: by similarity
